Pathway: glycolysis
Organism: Jaculus orientalis (Greater Egyptian jerboa)

Class: Carbohydrate degradation

Sub-pathway: pyruvate from D-glyceraldehyde 3-phosphate
Step 1 of 5: Glyceraldehyde-3-phosphate dehydrogenase, muscle, UniProt P80534, EC 1.2.1.12, 2.6.99.-
  D-glyceraldehyde 3-phosphate + phosphate + NAD(+) <=> (2R)-3-phospho-glyceroyl phosphate + NADH + H(+) [RHEA:10300]
  S-nitroso-L-cysteinyl-[GAPDH] + L-cysteinyl-[protein] => L-cysteinyl-[GAPDH] + S-nitroso-L-cysteinyl-[protein] [RHEA:66684]
  D-erythrose 4-phosphate + phosphate + NAD(+) = (2R,3R)-1,4-bisphosphoerythronate + NADH + H(+) [RHEA:86563]
  Regulation: Glyceraldehyde-3-phosphate dehydrogenase activity is inhibited by fumarate, via the formation of S-(2-succinyl)cysteine residues.
  Location: Cytoplasm, cytosol. Cytoplasm, cytoskeleton. Nucleus
  Function: Catalyzes the conversion of D-glyceraldehyde 3-phosphate (G3P) into 3-phospho-D-glyceroyl phosphate in glycolysis and the reverse reaction in gluconeogenesis (By similarity). Also catalyzes the side reaction which converts D-erythrose 4-phosphate to 1,4-bisphosphoerythronate with 3500-fold lower catalytic efficiency than it displays with G3P (By similarity). 1,4-bisphosphoerythronate is subsequently converted to 4-phosphoerythronate which can be dephosphorylated by PGP, preventing the accumulation of high 4-phosphoerythronate levels which would otherwise inhibit the pentose phosphate pathway (By similarity). Shows nitrosylase activity, thereby playing a role in nuclear functions (By similarity). Modulates the organization and assembly of the cytoskeleton. Facilitates the CHP1-dependent microtubule and membrane associations through its ability to stimulate the binding of CHP1 to microtubules (By similarity). Component of the GAIT (gamma interferon-activated inhibitor of translation) complex which mediates interferon-gamma-induced transcript-selective translation inhibition in inflammation processes. Upon interferon-gamma treatment assembles into the GAIT complex which binds to stem loop-containing GAIT elements in the 3'-UTR of diverse inflammatory mRNAs (such as ceruplasmin) and suppresses their translation. Also plays a role in innate immunity by promoting TNF-induced NF-kappa-B activation and type I interferon production, via interaction with TRAF2 and TRAF3, respectively (By similarity). Participates in nuclear events including transcription, RNA transport, DNA replication and apoptosis. Nuclear functions are probably due to the nitrosylase activity that mediates cysteine S-nitrosylation of nuclear target proteins such as SIRT1, HDAC2 and PRKDC (By similarity).
